EC 2.1.3.15: acetyl-CoA carboxytransferase (BRENDA)
Reaction: [biotin carboxyl-carrier protein]-N6-carboxybiotinyl-L-lysine + acetyl-CoA = [biotin carboxyl-carrier protein]-N6-biotinyl-L-lysine + malonyl-CoA
Class: Transferases > Transferring one-carbon groups > Carboxy- and carbamoyltransferases
Synonyms: ACC, ACC2, accAD, ACCase, accD5, accD6, Acetyl CoA carboxylase, acetyl-CoA carboxylase, acetyl-CoA carboxylase carboxyltransferase domain, carboxyltransferase, CT-alphabeta subcomplex
BRENDA pathways: biotin biosynthesis
MetaCyc pathways: 3-hydroxypropanoate cycle; 3-hydroxypropanoate/4-hydroxybutanate cycle; biotin-carboxyl carrier protein assembly; candicidin biosynthesis; fatty acid biosynthesis initiation (type II); glyoxylate assimilation

Protein in Escherichia coli: studied in [Evans 2017, Blanchard 1999]; accA (P0ABD5) [Bilder 2006]
Natural substrates and products in Escherichia coli: [biotin carboxyl-carrier protein]-N6-carboxybiotinyl-L-lysine + acetyl-CoA <=> [biotin carboxyl-carrier protein]-N6-biotinyl-L-lysine + malonyl-CoA [Evans 2017, Blanchard 1999]; [biotin carboxyl-carrier protein]-N6-carboxybiotinyl-L-lysine + acetyl-CoA -> [biotin carboxyl-carrier protein]-N6-biotinyl-L-lysine + malonyl-CoA [Bilder 2006]
Substrates and products in Escherichia coli: [biotin carboxyl-carrier protein 87]-N6-biotinyl-L-lysine + malonyl-CoA <=> [biotin carboxyl-carrier protein 87]-N6-carboxybiotinyl-L-lysine + acetyl-CoA [Blanchard 1999]; [biotin carboxyl-carrier protein 87]-N6-carboxybiotinyl-L-lysine + acetyl-CoA <=> [biotin carboxyl-carrier protein 87]-N6-biotinyl-L-lysine + malonyl-CoA [Blanchard 1999]
Cofactors in Escherichia coli: ATP [Evans 2017]
Inhibitors (-) in Escherichia coli: malonyl-CoA (product inhibition) [Evans 2017]; palmitoyl-acyl carrier protein (allosteric, time-dependent, competitive inhibition) [Evans 2017]; pantothenic acid (potent inhibitor) [Evans 2017]
Ki in Escherichia coli: 0.0439 mM for pantothenic acid (at pH 7.8 and 25°C) [Evans 2017]; 0.088 mM for palmitoyl-acyl carrier protein (at pH 7.8 and 25°C) [Evans 2017]
KM in Escherichia coli: 0.16 mM for [biotin carboxyl-carrier protein 87]-N6-carboxybiotinyl-L-lysine (pH and temperature not specified in the publication) [Blanchard 1999]; 0.45 mM for [biotin carboxyl-carrier protein 87]-N6-biotinyl-L-lysine (pH and temperature not specified in the publication) [Blanchard 1999]
Crystal structure in Escherichia coli: vapor diffusion method, using 1 M NaH2PO4, 1 M K2HPO4, 0.2 M Li2SO4, and 0.1 M CAPS at pH 9.5 [Bilder 2006]
Cloning in Escherichia coli: expressed in Escherichia coli BL21(DE3) cells [Evans 2017]; expressed in Escherichia coli BL21-Gold (DE3) and Escherichia coli BL21(DE3)pLysS cells [Bilder 2006]
Purification in Escherichia coli: Ni-NTA resin column chromatography, Hi-Trap column chromatography, and Superdex 200 gel filtration [Bilder 2006]; nickel affinity chromatography [Blanchard 1999]
Names used in Escherichia coli: ACC [Evans 2017]; acetyl-CoA carboxylase [Evans 2017]; acetyl-CoA carboxylase carboxyltransferase domain [Bilder 2006]; acetyl-CoA carboxylase (the enzyme consists of a biotin carboxylase activity, a biotin carboxyl carrier protein, and a carboxyltransferase activity) [Blanchard 1999]

Protein in Staphylococcus aureus: studied in [Bilder 2006, Silvers 2016]
Natural substrates and products in Staphylococcus aureus: [biotin carboxyl-carrier protein]-N6-carboxybiotinyl-L-lysine + acetyl-CoA -> [biotin carboxyl-carrier protein]-N6-biotinyl-L-lysine + malonyl-CoA [Bilder 2006]; [biotin carboxyl-carrier protein]-N6-biotinyl-L-lysine + malonyl-CoA <=> [biotin carboxyl-carrier protein]-N6-carboxybiotinyl-L-lysine + acetyl-CoA [Silvers 2016]; [biotin carboxyl-carrier protein]-N6-carboxybiotinyl-L-lysine + acetyl-CoA <=> [biotin carboxyl-carrier protein]-N6-biotinyl-L-lysine + malonyl-CoA [Silvers 2016]
Inhibitors (-) in Staphylococcus aureus: (3S)-beta-phenylalanine-L-valine-(4S)-methyl-2,5-pyrrolidinedione [Silvers 2016]; (3S)-L-valine-(4S)-methyl-2,5-pyrrolidinedione [Silvers 2016]; (3S)-methyl-2,5-pyrrolidinedione [Silvers 2016]; moiramide B [Silvers 2016]; succinimide [Silvers 2016]
Ki in Staphylococcus aureus: 0.000005 mM for moiramide B (at pH 8.0, temperature not specified in the publication) [Silvers 2016]
Crystal structure in Staphylococcus aureus: vapor diffusion method, using 30% (w/v) PEG-400, 0.1 M HEPES at pH 8.0, and 0.2 M MgCl2 [Bilder 2006]; moiramide B bound to carboxyltransferase, sitting drop vapor diffusion method, using 0.1 M MES (pH 5.0) and 1.6 M NH4SO4 [Silvers 2016]
Cloning in Staphylococcus aureus: expressed in Escherichia coli BL21-Gold (DE3) and Escherichia coli BL21(DE3)pLysS cells [Bilder 2006]
Purification in Staphylococcus aureus: Ni-NTA resin column chromatography and Superdex 200 gel filtration [Bilder 2006]; nickel affinity column chromatography and gel filtration [Silvers 2016]
Names used in Staphylococcus aureus: acetyl-CoA carboxylase carboxyltransferase domain [Bilder 2006]; ACC [Silvers 2016]; acetyl-CoA carboxylase [Silvers 2016]; carboxyltransferase (component of acetyl-CoA carboxylase) [Silvers 2016]

Protein in Arabidopsis thaliana: studied in [Keereetaweep 2018]; CAC3 (Q9LD43), accD (P56765) (alpha and beta subunit) [Shivaiah 2020]
Natural substrates and products in Arabidopsis thaliana: [biotin carboxyl-carrier protein]-N6-carboxybiotinyl-L-lysine + acetyl-CoA -> [biotin carboxyl-carrier protein]-N6-biotinyl-L-lysine + malonyl-CoA [Keereetaweep 2018, Shivaiah 2020]
Cofactors in Arabidopsis thaliana: biotin (dependent on) [Keereetaweep 2018]
Activators (+) in Arabidopsis thaliana: although biotin/lipoyl attachment domain containing (BADC) proteins do not directly impact formation of the carboxyltransferase-alphabeta subcomplex of acetyl-CoA carboxylase, the BADC-facilitated biotin carboxyl carrier protein-BADC-biotin carboxylase subcomplex can more readily interact with the carboxyltransferase-alphabeta subcomplex to facilitate the generation of malonyl-CoA [Shivaiah 2020]
Inhibitors (-) in Arabidopsis thaliana: incorporation of biotin attachment domain-containing proteins (inactive analogs of biotin carboxyl transfer proteins that lack biotin) into the enzyme down-regulates its activity by displacing active (biotin-containing) biotin carboxyltransferase protein subunits [Keereetaweep 2018]; oleic acid (irreversible enzyme inhibition) [Keereetaweep 2018]; Tween 80 (reversible enzyme inhibition at 10 mM) [Keereetaweep 2018]
Localisation in Arabidopsis thaliana: plastid [Shivaiah 2020]
Purification in Arabidopsis thaliana: Ni-NTA column chromatography [Shivaiah 2020]
Names used in Arabidopsis thaliana: ACCase [Keereetaweep 2018, Shivaiah 2020]; Acetyl CoA carboxylase [Keereetaweep 2018]; acetyl-CoA carboxylase (the enzyme consists of four catalytic subunits: biotin carboxylase, carboxyltransferase-alpha, carboxyltransferase-beta, and biotin carboxyl carrier protein) [Shivaiah 2020]; CT-alphabeta subcomplex [Shivaiah 2020]

Protein in Homo sapiens: studied in [Raymer 2009]
Natural substrates and products in Homo sapiens: [biotin carboxyl-carrier protein]-N6-carboxybiotinyl-L-lysine + acetyl-CoA -> [biotin carboxyl-carrier protein]-N6-biotinyl-L-lysine + malonyl-CoA [Raymer 2009]
Inhibitors (-) in Homo sapiens: 4,4-difluoro-4-bora-3a,4a-diaza-s-indacene-labeled soraphen A [Raymer 2009]
Names used in Homo sapiens: ACC2 [Raymer 2009]; acetyl-CoA carboxylase [Raymer 2009]

Protein in Mycolicibacterium smegmatis: studied in [Pawelczyk 2017]
Natural substrates and products in Mycolicibacterium smegmatis: [biotin carboxyl-carrier protein]-N6-carboxybiotinyl-L-lysine + acetyl-CoA -> [biotin carboxyl-carrier protein]-N6-biotinyl-L-lysine + malonyl-CoA [Pawelczyk 2017]
Names used in Mycolicibacterium smegmatis: accD5 (gene name, encoding a functional acetyl-CoA carboxylase subunit) [Pawelczyk 2017]; accD6 (gene name, encoding a functional acetyl-CoA carboxylase subunit) [Pawelczyk 2017]; acetyl-CoA carboxylase [Pawelczyk 2017]

Protein in Haemophilus influenzae: studied in [Broussard 2015]
Natural substrates and products in Haemophilus influenzae: [biotin carboxyl-carrier protein]-N6-carboxybiotinyl-L-lysine + acetyl-CoA -> [biotin carboxyl-carrier protein]-N6-biotinyl-L-lysine + malonyl-CoA [Broussard 2015]
Names used in Haemophilus influenzae: acetyl-CoA carboxylase (the enzyme is composed of three proteins: biotin carboxylase, a biotin carboxyl carrier protein, and carboxyltransferase) [Broussard 2015]; carboxyltransferase [Broussard 2015]

Protein in Mycobacterium tuberculosis: studied in [Pawelczyk 2017]
Natural substrates and products in Mycobacterium tuberculosis: [biotin carboxyl-carrier protein]-N6-carboxybiotinyl-L-lysine + acetyl-CoA -> [biotin carboxyl-carrier protein]-N6-biotinyl-L-lysine + malonyl-CoA [Pawelczyk 2017]
Names used in Mycobacterium tuberculosis: accD6 (gene name, encoding a functional acetyl-CoA carboxylase subunit) [Pawelczyk 2017]; acetyl-CoA carboxylase [Pawelczyk 2017]

Protein in Mycobacterium tuberculosis H37Rv / Mycolicibacterium smegmatis mc(2)155: studied in [Pawelczyk 2017]
Natural substrates and products in Mycobacterium tuberculosis H37Rv / Mycolicibacterium smegmatis mc(2)155: [biotin carboxyl-carrier protein]-N6-carboxybiotinyl-L-lysine + acetyl-CoA -> [biotin carboxyl-carrier protein]-N6-biotinyl-L-lysine + malonyl-CoA [Pawelczyk 2017]

References:
[Evans 2017] Evans, A.; Ribble, W.; Schexnaydre, E.; Waldrop, G.L. Acetyl-CoA carboxylase from Escherichia coli exhibits a pronounced hysteresis when inhibited by palmitoyl-acyl carrier protein (2017), Arch. Biochem. Biophys., 636, 100-109 .
[Bilder 2006] Bilder, P.; Lightle, S.; Bainbridge, G.; Ohren, J.; Finzel, B.; Sun, F.; Holley, S.; Al-Kassim, L.; Spessard, C.; Melnick, M.; Newcomer, M.; Waldrop, G. The structure of the carboxyltransferase component of acetyl-CoA carboxylase reveals a zinc-binding motif unique to the bacterial enzyme (2006), Biochemistry, 45, 1712-1722 .
[Broussard 2015] Broussard, T.C.; Pakhomova, S.; Neau, D.B.; Bonnot, R.; Waldrop, G.L. Structural analysis of substrate, reaction intermediate, and product binding in Haemophilus influenzae biotin carboxylase (2015), Biochemistry, 54, 3860-3870 .
[Raymer 2009] Raymer, B.; Kavana, M.; Price, A.; Wang, B.; Corcoran, L.; Kulathila, R.; Groarke, J.; Mann, T. Synthesis and characterization of a BODIPY-labeled derivative of Soraphen A that binds to acetyl-CoA carboxylase (2009), Bioorg. Med. Chem. Lett., 19, 2804-2807 .
[Blanchard 1999] Blanchard, C.; Chapman-Smith, A.; Wallace, J.; Waldrop, G. The biotin domain peptide from the biotin carboxyl carrier protein of Escherichia coli acetyl-CoA carboxylase causes a marked increase in the catalytic efficiency of biotin carboxylase and carboxyltransferase relative to free biotin (1999), J. Biol. Chem., 274, 31767-31769 .
[Silvers 2016] Silvers, M.A.; Pakhomova, S.; Neau, D.B.; Silvers, W.C.; Anzalone, N.; Taylor, C.M.; Waldrop, G.L. Crystal structure of carboxyltransferase from Staphylococcus aureus bound to the antibacterial agent moiramide B (2016), Biochemistry, 55, 4666-4674 .
[Keereetaweep 2018] Keereetaweep, J.; Liu, H.; Zhai, Z.; Shanklin, J. Biotin attachment domain-containing proteins irreversibly inhibit acetyl CoA carboxylase (2018), Plant Physiol., 177, 208-215 .
[Shivaiah 2020] Shivaiah, K.K.; Ding, G.; Upton, B.; Nikolau, B.J. Non-catalytic subunits facilitate quaternary organization of plastidic acetyl-CoA carboxylase (2020), Plant Physiol., 182, 756-775 .
[Pawelczyk 2017] Pawelczyk, J.; Viljoen, A.; Kremer, L.; Dziadek, J. The influence of AccD5 on AccD6 carboxyltransferase essentiality in pathogenic and non-pathogenic Mycobacterium (2017), Sci. Rep., 7, 42692 .